Organism: Streptococcus agalactiae serotype Ia (strain ATCC 27591 / A909 / CDC SS700)

Member: tRNA (guanine-N(7)-)-methyltransferase, gene trmB (SAK_0449), UniProt Q3K307, EC 2.1.1.33
  guanosine(46) in tRNA + S-adenosyl-L-methionine = N(7)-methylguanosine(46) in tRNA + S-adenosyl-L-homocysteine [RHEA:42708]
  Function: Catalyzes the formation of N(7)-methylguanine at position 46 (m7G46) in tRNA.
  Evidence for the pathway: by sequence model

Pathway: N(7)-methylguanine-tRNA biosynthesis (trna modification) in Streptococcus agalactiae serotype Ia (strain ATCC 27591 / A909 / CDC SS700).
